Partial model for the control of melatonin (MEL) secretion in pinealocytes
Modulation of nicotinic receptor channels by adrenergic stimulation in rat pinealocytes. Jin-Young Yoon, et al. Am J Physiol Cell Physiol. 2014 Apr 15;306(8):C726-C735. PMC3989718, Fig. 7

A partial model for the control of melatonin (MEL) secretion in pinealocytes. NE released from sympathetic varicosities activates β-adrenergic receptors to increase cellular cAMP which, in turn, increases melatonin synthesis by the enzyme arylalkylamine N-acetyltransferase (AANAT). The nature and function of cholinergic inputs still remain to be clarified. Their suggested roles are indicated in this diagram (, , , ). ACh from cholinergic terminals increases intracellular Ca2+ through nAChR and voltage-gated Ca2+ channel (VGCC). It is suggested that the Ca2+ increase evokes glutamate release from pinealocytes and triggers autocrine glutamatergic signal inhibitory for melatonin production. We postulate a novel cross talk where sympathetic NE suppresses cholinergic input via downregulation of nAChR and VGCC using the canonical cAMP pathway in pinealocytes. Voltage-gated potassium channels (Kv) limit membrane depolarization beyond −20 mV and may limit the generation of action potential firing and therefore cell electrical excitability. Straight and dashed lines are positive and negative controls, respectively. Circles in metabotropic and ionotropic receptors denote the binding sites of neurotransmitters. The diagram omits potential signals from mAChR.
